RHEA:67300: (5S)-3-[(1S,2R,4aR,6R,8aS)-2-(but-2-en-2-yl)-3,4a,6-trimethyl-1,2,4a,5,6,7,8,8a-octahydronaphthalene-1-carbonyl]-5-(2-methylpropyl)-2,5-dihydro-1H-pyrrol-2-one = 3-{[(1S,2R,4aR,6R,8aS)-2-(but-2-en-2-yl)-3,4a,6-trimethyl-1,2,4a,5,6,7,8,8a-octahydronaphthalen-1-yl](hydroxy)methylidene}-5-(2-methylpropyl)-2,3-dihydro-1H-pyrrol-2-one

Left side:
- (5S)-3-[(1S,2R,4aR,6R,8aS)-2-(but-2-en-2-yl)-3,4a,6-trimethyl-1,2,4a,5,6,7,8,8a-octahydronaphthalene-1-carbonyl]-5-(2-methylpropyl)-2,5-dihydro-1H-pyrrol-2-one: CHEBI:169934; formula C26H39NO2, charge 0; SMILES C/C=C(\C)[C@@H]1C(C)=C[C@]2(C)C[C@H](C)CC[C@H]2[C@@H]1C(=O)C1=C[C@H](CC(C)C)NC1=O
Right side:
- 3-{[(1S,2R,4aR,6R,8aS)-2-(but-2-en-2-yl)-3,4a,6-trimethyl-1,2,4a,5,6,7,8,8a-octahydronaphthalen-1-yl](hydroxy)methylidene}-5-(2-methylpropyl)-2,3-dihydro-1H-pyrrol-2-one: CHEBI:169935; formula C26H39NO2, charge 0; SMILES C/C=C(\C)[C@@H]1C(C)=C[C@]2(C)C[C@H](C)CC[C@H]2[C@@H]1/C(O)=C1\C=C(CC(C)C)NC1=O
Reaction SMILES (left to right): [H][C@@]12CC[C@@H](C)C[C@@]1(C)/C=C(/C)[C@@H](/C(C)=C/C)[C@H]2C(=O)C1=C[C@H](CC(C)C)NC1=O>>[H][C@@]12CC[C@@H](C)C[C@@]1(C)/C=C(/C)[C@@H](/C(C)=C/C)[C@H]2/C(O)=C1\C=C(CC(C)C)NC1=O
Status: approved, chemically balanced.
Comment: This reaction can occur spontaneously.

Literature: PMID:27960349
